A KEGG ortholog group

Functional classification
* KEGG Orthology (KO) > Brite Hierarchies > Protein families: signaling and cellular processes > Cytoskeleton proteins
* Cytoskeleton proteins > Eukaryotic cytoskeleton proteins > Microtubules > Tubulin-binding proteins > Others

The ortholog described above: protein SPIRAL1 and related proteins
KEGG ortholog K18635
Symbol: SPR1

Genes in model organisms
* Arabidopsis thaliana (thale cress): SP1L1, SP1L2, SPR1, SP1L3, SP1L5, SP1L4
* Oryza sativa japonica (Japanese rice): 136356138, OsJ_34517, OsJ_36193, OsJ_11276

References
* Sedbrook JC et al. The Arabidopsis sku6/spiral1 gene encodes a plus end-localized microtubule-interacting protein involved in directional cell expansion. Plant Cell 16:1506-20 (2004) PMID:15155883
